amyloid fibrillogenesis enabled by tac3a Drer
Organism: Danio rerio
Type: Gene Ontology causal activity model
Gene products: tac3a

Activities:
1. activity of tac3a [direct assay: PMID 38447390]
   is causally upstream of or within amyloid fibril formation [direct assay: PMID 38447390]